Pathway: AMP biosynthesis via salvage pathway
Organism: Lactobacillus johnsonii (strain CNCM I-12250 / La1 / NCC 533)

Class: Purine metabolism

Sub-pathway: AMP from ADP
Step 1 of 1: Adenylate kinase, gene adk (LJ_0357), UniProt Q74L69, EC 2.7.4.3
  AMP + ATP = 2 ADP [RHEA:12973]
  Location: Cytoplasm
  Function: Catalyzes the reversible transfer of the terminal phosphate group between ATP and AMP. Plays an important role in cellular energy homeostasis and in adenine nucleotide metabolism.
  Evidence for the pathway: by sequence model

Sub-pathway: AMP from adenine
Step 1 of 1: Adenine phosphoribosyltransferase, gene apt (LJ_1474), UniProt Q74IU0, EC 2.4.2.7
  AMP + diphosphate = 5-phospho-alpha-D-ribose 1-diphosphate + adenine [RHEA:16609]
  Location: Cytoplasm
  Evidence for the pathway: by sequence model
